Enzyme class EC 6.3.-.-: Ligases > Forming carbon-nitrogen bonds

Members:

- EC 6.3.1.-: Acid--ammonia (or amine) ligases (amide synthases)
- EC 6.3.2.-: Acid--amino-acid ligases (peptide synthases)
- EC 6.3.3.-: Cyclo-ligases
- EC 6.3.4.-: Other carbon--nitrogen ligases
- EC 6.3.5.-: Carbon--nitrogen ligases with glutamine as amido-N-donor
